MNXR143875: reaction in the MetaNetX namespace

Reaction: UDP (MNXM1102128) + apigenin-7-O-gentiobioside (MNXM114651) = UDP-alpha-D-glucose (MNXM1364019) + apigenin 7-O-beta-D-glucoside (MNXM2794)
Mass and charge balanced.
EC numbers: 2.4.1

The same reaction in each source database:
- MetaCyc RXN-13800: UDP-alpha-D-glucose + apigenin 7-O-beta-D-glucoside => apigenin-7-O-gentiobioside + UDP + H+
- ModelSEED rxn44786: UDP-glucose + Cosmetin = UDP + apigenin-7-O-gentiobioside
